ADSS2 (Homo sapiens): relations recorded in Recon X
Pathway Commons derived these pairs by rule from the database's reactions. Any PMIDs belong to those reactions, and may not test the pair.

ADSS2 catalyses a step that follows the step catalysed by ACY3 [PMID 1592113, 2004783, 8252036]; AKR1A1 [PMID 1592113, 12009299, 12669231]; AKR1B1 [PMID 1592113, 12009299, 12669231]; AMPD1 [PMID 1400401, 1429593, 1592113, 2004783, 2345176, 9857047 and 1 more]; AMPD2 [PMID 1400401, 1429593, 1592113, 2004783, 2345176, 7646062 and 3 more]; AMPD3 [PMID 1400401, 1429593, 1592113, 2004783, 2345176, 9857047 and 1 more]; ATIC [PMID 1592113, 2004783, 8567683, 9378707, 11096114, 11948179 and 3 more]; CAD [PMID 1592113, 2565865, 8619816]; GMPR [PMID 218932, 1592113, 8188226, 12009299, 15786719, 16359702]; GMPR2 [PMID 218932, 1592113, 8188226, 12009299, 15786719, 16359702]; GOT1 [PMID 1592113, 2004783, 2225456, 6930651, 7460273]; HACD1 [PMID 1592113, 8602861, 8661012, 10395894, 10721716, 15489334]; HACD2 [PMID 1592113, 8602861, 8661012, 10395894, 10721716, 15489334]; HPRT1 [PMID 1592113, 2004783, 3008106, 6093778, 6853490, 9132023]; ITPA [PMID 1592113, 11278832, 15786719, 20081199]; PAICS [PMID 1592113]; SLC1A1 [PMID 1592113, 2004783, 14530974]; SLC1A2 [PMID 1592113, 2004783, 14530974]; SLC1A4 [PMID 1592113, 11824937, 14502423]; SLC1A6 [PMID 1592113, 2004783, 14530974]; SLC1A7 [PMID 1592113, 14530974]; SLC25A12 [PMID 1592113, 10369257, 10642534, 11566871, 12602510, 14598172 and 5 more]; SLC25A13 [PMID 1592113, 10369257, 10642534, 11566871, 12602510, 14598172 and 5 more]; SLC25A20 [PMID 1592113, 10823827].
ADSS2 catalyses a step that precedes the step catalysed by ADSL [PMID 1302001, 1592113, 2004782, 2004783, 8366112, 10958654 and 2 more].
ADSS2 controls consumption of IMP(2-) [PMID 1592113, 2004783, 15786719]; L-aspartate(1-) [PMID 1592113, 2004783, 15786719].
ADSS2 controls production of N(6)-(1,2-dicarboxylatoethyl)-AMP(4-) [PMID 1592113, 2004783, 15786719].